Organism: Mus musculus

Receptors in cell-cell communication lists:
1. Epor (Erythropoietin receptor): listed by LIANA mouse consensus

Ligand: Socs2
Protein name: Suppressor of cytokine signaling 2